Organism: Francisella tularensis subsp. holarctica (strain OSU18)

Sub-pathway: protein N(6)-(lipoyl)lysine from octanoyl-[acyl-carrier-protein]
Step 1 of 2: Octanoyltransferase, gene lipB (FTH_1034), UniProt Q0BLW1, EC 2.3.1.181
  octanoyl-[ACP] + L-lysyl-[protein] = N(6)-octanoyl-L-lysyl-[protein] + holo-[ACP] + H(+) [RHEA:17665]
  Location: Cytoplasm
  Evidence for the pathway: by sequence model
Step 2 of 2: Lipoyl synthase, gene lipA (FTH_0906), UniProt Q0BM68, EC 2.8.1.8
  [[Fe-S] cluster scaffold protein carrying a second [4Fe-4S](2+) cluster] + N(6)-octanoyl-L-lysyl-[protein] + 2 oxidized [2Fe-2S]-[ferredoxin] + 2 S-adenosyl-L-methionine + 4 H(+) = [[Fe-S] cluster scaffold protein] + N(6)-[(R)-dihydrolipoyl]-L-lysyl-[protein] + 4 Fe(3+) + 2 hydrogen sulfide + 2 5'-deoxyadenosine + 2 L-methionine + 2 reduced [2Fe-2S]-[ferredoxin] [RHEA:16585]
  Cofactors: [4Fe-4S] cluster
  Location: Cytoplasm
  Function: Catalyzes the radical-mediated insertion of two sulfur atoms into the C-6 and C-8 positions of the octanoyl moiety bound to the lipoyl domains of lipoate-dependent enzymes, thereby converting the octanoylated domains into lipoylated derivatives.
  Evidence for the pathway: by sequence model

Pathway: protein lipoylation via endogenous pathway (protein modification) in Francisella tularensis subsp. holarctica (strain OSU18).
